Pathway figure: Specific Targeting of Gene Therapy to Prostate Cancer Using a Two-step Transcriptional Amplification System
Paper: Specific Targeting of Gene Therapy to Prostate Cancer Using a Two-step Transcriptional Amplification System. Marxa L. Figueiredo, et al. Future Oncol. ;2(3):391-406. PMC3178412, F1
Candidate Homo sapiens genes, from OCR of the figure and alias matching: PDHA1, DHTKD1, BCKDHB, PDHB, SNORA73A, AGFG1, RIPK1, DCAF1, RPAIN

Caption: Oncolytic adenoviruses infect tumor cells, replicate their genome (important viral gene expression products are E1A and E1B, which allow the virus to take over the cellular replication machinery), assemble new viral particles and kill the host tumor cells by lysis, resulting in the release of the progeny viruses. This new virus generation spreads, and starts a new cycle of virus replication and tumor cell killing. Conditionally replicative adenoviruses are restricted in their replication to specific factors in the target cancer cells (certain cell cycle pathway defects). As a consequence, infection of normal cells by oncolytic adenoviruses and/or their replication within these cells is attenuated. Thus, the ideal oncolytic adenovirus represents an efficient and specific anti-cancer agent.
